Organism: Escherichia coli O157:H7

Sub-pathway: 5-aminolevulinate from L-glutamyl-tRNA(Glu)
Step 1 of 2: Glutamyl-tRNA reductase, gene hemA (Z1981), UniProt P0A6X2, EC 1.2.1.70
  (S)-4-amino-5-oxopentanoate + tRNA(Glu) + NADP(+) = L-glutamyl-tRNA(Glu) + NADPH + H(+) [RHEA:12344]
  Evidence for the pathway: by sequence model
Step 2 of 2: Glutamate-1-semialdehyde 2,1-aminomutase, gene hemL (Z0165), UniProt Q8X4V5, EC 5.4.3.8
  (S)-4-amino-5-oxopentanoate = 5-aminolevulinate [RHEA:14265]
  Cofactors: pyridoxal 5'-phosphate
  Location: Cytoplasm
  Evidence for the pathway: by sequence model

Sub-pathway: coproporphyrinogen-III from 5-aminolevulinate
Step 2 of 4: Porphobilinogen deaminase, gene hemC (Z5319), UniProt Q8XAP3, EC 2.5.1.61
  4 porphobilinogen + H2O = hydroxymethylbilane + 4 NH4(+) [RHEA:13185]
  Cofactors: dipyrromethane
  Function: Tetrapolymerization of the monopyrrole PBG into the hydroxymethylbilane pre-uroporphyrinogen in several discrete steps.
Step 4 of 4: Uroporphyrinogen decarboxylase, gene hemE (Z5572), UniProt Q8X6X5, EC 4.1.1.37
  uroporphyrinogen III + 4 H(+) = coproporphyrinogen III + 4 CO2 [RHEA:19865]
  Location: Cytoplasm
  Function: Catalyzes the decarboxylation of four acetate groups of uroporphyrinogen-III to yield coproporphyrinogen-III.
  Evidence for the pathway: by sequence model

Sub-pathway: protoporphyrinogen-IX from coproporphyrinogen-III (O2 route)
Step 1 of 1: Oxygen-dependent coproporphyrinogen-III oxidase, gene hemF (Z3701), UniProt Q8XBI4, EC 1.3.3.3
  coproporphyrinogen III + O2 + 2 H(+) = protoporphyrinogen IX + 2 CO2 + 2 H2O [RHEA:18257]
  Cofactors: Mn(2+)
  Location: Cytoplasm
  Function: Involved in the heme biosynthesis. Catalyzes the aerobic oxidative decarboxylation of propionate groups of rings A and B of coproporphyrinogen-III to yield the vinyl groups in protoporphyrinogen-IX.
  Evidence for the pathway: by sequence model

Sub-pathway: protoporphyrin-IX from protoporphyrinogen-IX
Step 1 of 1: Protoporphyrinogen IX dehydrogenase [quinone], gene hemG (Z5372), UniProt P0ACB6, EC 1.3.5.3
  protoporphyrinogen IX + 3 a menaquinone = protoporphyrin IX + 3 a menaquinol [RHEA:27409]
  protoporphyrinogen IX + 3 a ubiquinone = protoporphyrin IX + 3 a ubiquinol [RHEA:63936]
  protoporphyrinogen IX + 3 a quinone = protoporphyrin IX + 3 a quinol [RHEA:65032]
  Cofactors: FMN
  Location: Cell inner membrane; Peripheral membrane protein
  Evidence for the pathway: by sequence model

Pathway: protoporphyrin-IX biosynthesis (porphyrin-containing compound metabolism) in Escherichia coli O157:H7.
